D-myo-inositol (1,4,5)-trisphosphate biosynthesis

Organisms with evidence: Saccharomyces cerevisiae, Rattus norvegicus, Homo sapiens, Arabidopsis thaliana
Source: PlantCyc 17.0

Identifier: PWY-6351
Pathway class: Cyclitol Biosynthesis
Linked pathways: D-myo-inositol (1,4,5)-trisphosphate -> D-myo-inositol (1,4,5)-trisphosphate degradation -> D-myo-inositol (1,3,4)-trisphosphate biosynthesis; myo-inositol -> myo-inositol biosynthesis
Expected taxonomic range: Eukaryota
References: PMID 6605482, 164246, 9367159, 12897244, 4301226, 18341203

Summary:
General Background myo-Inositol-containing phospholipids play an important role in the control of cellular functions within eukaryotic cells, being part of the intracellular signal transductions pathways from various regulators, including hormones, neurotransmitters, growth factors, and serum [PMID 164246]. When these regulators interact with their receptors in cell membranes, they induce the hydrolysis of certain phosphoinositides to produce second messenger molecules. A particularly important reaction is the cleavage of 1-phosphatidyl-1D-myo-inositol 4,5-bisphosphate, which produces two important secondary messaengers. One of the cleavage products, D-myo-inositol (1,4,5)-trisphosphate, mobilizes Ca2+ ions from intracellular vesicular stores [PMID 6605482, 6146314] while the other product, 1,2-diacyl-sn-glycerol, activates protein kinase C [PMID 438153, 6232463], resulting in a variety of biochemical and pharmacological responses. The second messengers derived from inositol phospholipids are crucial for initiation of cellular activation, proliferation, differentiation and apoptosis. Variability in the sensitivity of individual receptors to D-myo-inositol (1,4,5)-trisphosphate is a key factor that determines whether transient fluxes of Ca2+ release are destined to remain a localized phenomenon, or instead are recruited to produce calcium waves that sweep across the cell. About This Pathway Phosphatidylinositol is synthesized from CDP-diacylglycerol and myo-inositol by phosphatidylinositol synthase. This compound can be phosphorylated by several kinases. In this pathway, it is converted by phosphatidylinositol 4-kinase enzymes to phosphatidylinositol 4-phosphate, which is phosphorylated again by phosphatidylinositol-4-phosphate 5-kinases to form phosphatidylinositol 4,5-bisphosphate. Even though it has been shown that phosphatidylinositol 4,5-bisphosphate is also synthesized from phosphatidylinositol 5-phosphate [PMID 9367159], it is generally accepted that the majority of the phosphatidylinositol 4,5-bisphosphate in mammalian cells comes from phosphatidylinositol 4-phosphate phosphorylation [PMID 12897244]. The last step in this pathway, which is the most important, is catalyzed by phospholipase C enzymes. These enzymes, acting in response to receptor activation, cleave phosphatidylinositol-4,5-bisphosphate to 1,2-diacylglycerol (DAG) and D-myo-inositol (1,4,5)-trisphosphate (IP3). This signal transduction pathway is common to all eukaryotes, and these enzymes are found from yeast to mammals [PMID 4301226]. However, while yeast only have one or two isoform for each enzyme, mammals have very many isoforms (not all of which are presented here) that are expressed in different tissues and under different circumstances. The presence of so many isoforms enables the transducton of multiple signals without interference in complex networks of signaling cascades that are not yet well understood [PMID 18341203]. For example, humans have at least four isoforms of phosphatidylinositol 4-kinase, four isoforms of phosphatidylinositol-4-phosphate 5-kinase, and eleven isoforms of phospholipase C enzymes that belong to at least six distinct classes [PMID 11395409, 12117804, 17895620].

Reaction steps:
1. a CDP-diacylglycerol + myo-inositol => a 1-phosphatidyl-1D-myo-inositol + CMP + H+ (EC 2.7.8.11; 2.7.8.11-RXN)
   enzyme: CDP-diacylglycerol:myo-inositol phosphatidyltransferase [Arabidopsis thaliana], gene not recorded (protein phosphatidylinositol synthase); evidence: PMID 10411624. Note: The Arabidopsis gene was expressed in E.coli and the enzyme activity was detected subsequently.
2. a 1-phosphatidyl-1D-myo-inositol + ATP => a 1-phosphatidyl-1D-myo-inositol 4-phosphate + ADP + H+ (EC 2.7.1.67; 1-PHOSPHATIDYLINOSITOL-KINASE-RXN)
   no enzyme is linked to this step in the database
3. a 1-phosphatidyl-1D-myo-inositol 4-phosphate + ATP => a 1-phosphatidyl-1D-myo-inositol 4,5-bisphosphate + ADP + H+ (EC 2.7.1.68; 2.7.1.68-RXN)
   no enzyme is linked to this step in the database
4. a 1-phosphatidyl-1D-myo-inositol 5-phosphate + ATP => a 1-phosphatidyl-1D-myo-inositol 4,5-bisphosphate + ADP + H+ (EC 2.7.1.149; 2.7.1.149-RXN)
   no enzyme is linked to this step in the database
5. a 1-phosphatidyl-1D-myo-inositol 4,5-bisphosphate + H2O => a 1,2-diacyl-sn-glycerol + D-myo-inositol (1,4,5)-trisphosphate + H+ (EC 3.1.4.11; 3.1.4.11-RXN)
   enzyme: phospholipase C [Arabidopsis thaliana], encoded by G-1101; located in membrane; evidence: PMID 11377433. Note: In plants, two types of PLC have been reported. Type I is in the cytosol and it hydrolyzes phosphotidylinositol (PI) and requires milimolar Ca 2+. Type II is in the plasma membrane which hydrolyzes phosphotidylinositol-4,5-bisphosphate (PIP2) and requires micromolar Ca2+. AtPLC2 is a type II PLC. Its catalytic activity has been proved in E.coli.
   enzyme: phosphatidylinositol 4,5-bisphosphate lipase C [Triticum aestivum], gene not recorded; activated by Mg2+, Ca2+; inhibited by Mn2+; evidence: PMID 1310875. Note: A phospholipase C was partially purified from highly purified wheat plasma membranes. The wheat phospholipase C acts on both phosphatidylinositol 4,5-bisphosphate, PI(4,5)P2, and phosphatidylinositol 4-phosphate (PI4P). The specific activities towards PI(4,5)P2 and PI4P were 10 umol/min/mg and 5 umol/min/mg, respectively. Phosphatidylinositol was not accepted as a substrate. The enzyme had an absolute requirement of Ca2+ for basal activity with both substrates. Mg2+ further enhanced the enzyme activities.
   enzyme: phospholipase C [Arabidopsis thaliana], gene not recorded; evidence: PMID 7732004. Note: The catalytic activity of AtPLC1 was demonstrated in E.coli. It is able to hydrolyze phosphotidylinositol-4,5-bisphosphate (PIP2), and the enzyme activity requires micromolar Ca2+.
   follows step 3

Genes (1): G-1101
